Fructose and mannose metabolism in Chlamydomonas reinhardtii
Subsystem of iRC1080, a genome-scale metabolic model of Chlamydomonas reinhardtii. It holds 15 reactions and 17 genes.

- ATP + D-Mannose => ADP + H+ + D-Mannose 6-phosphate in the cytosol. Hexokinase (D-mannose:ATP) (EC 2.7.1.1, 2.7.1.7), encoded by CRv4_Au5_s1_g1623_t1 or CRv4_Au5_s2_g9153_t1.
- D-Mannose 6-phosphate <=> Beta-D-Fructose 6-phosphate in the cytosol. D-mannose-6-phosphate aldose-ketose-isomerase (EC 5.3.1.8), encoded by CRv4_Au5_s2_g9754_t1.
- ATP + Beta-D-Fructose 6-phosphate => ADP + D Fructose 2 6 bisphosphate + H+ in the cytosol. ATP:D-fructose-6-phosphate 2-phosphotransferase (EC 2.7.1.105), encoded by CRv4_Au5_s1_g2412_t1 or CRv4_Au5_s1_g2413_t1 or CRv4_Au5_s16_g6105_t1.
- D Fructose 2 6 bisphosphate + H2O => Beta-D-Fructose 6-phosphate + Phosphate in the cytosol. D-Fructose-2,6-bisphosphate 2-phosphohydrolase (EC 3.1.3.46), encoded by CRv4_Au5_s16_g6105_t1.
- D-Mannose 1-phosphate <=> D-Mannose 6-phosphate in the cytosol. Phosphomannomutase (EC 5.4.2.8), encoded by CRv4_Au5_s1_g2118_t1 or CRv4_Au5_s14_g5595_t1.
- ATP + D-Mannose => ADP + H+ + D-Mannose 6-phosphate in the chloroplast. ATP:D-mannose 6-phosphotransferase, chloroplast (EC 2.7.1.1, 2.7.1.7), encoded by CRv4_Au5_s1_g1623_t1 or CRv4_Au5_s2_g9153_t1.
- Beta-D-Fructose 1,6-bisphosphate + H2O => Beta-D-Fructose 6-phosphate + Phosphate in the cytosol. Beta-D-Fructose 1,6-bisphosphate 1-phosphohydrolase (EC 3.1.3.11), encoded by CRv4_Au5_s7_g14206_t1.
- Beta-D-Fructose 1,6-bisphosphate + H2O => Beta-D-Fructose 6-phosphate + Phosphate in the chloroplast. Beta-D-Fructose 1,6-bisphosphate 1-phosphohydrolase, chloroplast (EC 3.1.3.11), encoded by CRv4_Au5_s12_g3286_t1.
- Beta-D-fructose 2-phosphate + H2O => Beta-D-fructose + Phosphate in the chloroplast. D-Fructose 2-phosphate phosphatase, no gene assigned.
- ATP + Beta-D-fructose => ADP + D-Fructose 1-phosphate + H+ in the chloroplast. ATP:D-fructose 1-phosphotransferase (EC 2.7.1.3), encoded by CRv4_Au5_s1_g1879_t1.
- D-Fructose 1-phosphate <=> Dihydroxyacetone phosphate + D-Glyceraldehyde in the chloroplast. D-Fructose 1-phosphate D-glyceraldehyde-3-phosphate-lyase (EC 4.1.2.13), encoded by CRv4_Au5_s1_g1108_t1 or CRv4_Au5_s2_g8669_t1.
- Alpha-D-glucose <=> Beta-D-fructose in the chloroplast. Alpha-D-Glucose aldose-ketose-isomerase (EC 5.3.1.7), encoded by CRv4_Au5_s12_g3687_t1.
- D-Mannose <=> Beta-D-fructose in the chloroplast. D-mannose aldose-ketose-isomerase, no gene assigned.
- GTP + H+ + D-Mannose 1-phosphate => GDP-D-mannose + Diphosphate in the cytosol. Mannose 1 phosphate guanylyltransferase (EC 2.7.7.13), encoded by CRv4_Au5_s16_g6509_t1.
- Nicotinamide adenine dinucleotide phosphate + D-Sorbitol <=> Alpha-D-glucose + H+ + Nicotinamide adenine dinucleotide phosphate - reduced in the chloroplast. D-Glucitol:NADP+ 1-oxidoreductase (EC 1.1.1.21, 1.1.1.2), encoded by CRv4_Au5_s4_g11600_t1 or CRv4_Au5_s6_g12919_t1.

Genes: CRv4_Au5_s1_g1879_t1, CRv4_Au5_s12_g3687_t1, CRv4_Au5_s1_g1623_t1, CRv4_Au5_s2_g9153_t1, CRv4_Au5_s7_g14206_t1, CRv4_Au5_s12_g3286_t1, CRv4_Au5_s16_g6105_t1, CRv4_Au5_s1_g1108_t1, CRv4_Au5_s2_g8669_t1, CRv4_Au5_s16_g6509_t1, CRv4_Au5_s2_g9754_t1, CRv4_Au5_s1_g2118_t1, CRv4_Au5_s14_g5595_t1, CRv4_Au5_s1_g2412_t1, CRv4_Au5_s1_g2413_t1, CRv4_Au5_s4_g11600_t1, CRv4_Au5_s6_g12919_t1